EC 1.13.11.52: indoleamine 2,3-dioxygenase (BRENDA) (part 15 of 19)
Reaction: D-tryptophan + O2 = N-formyl-D-kynurenine
Expression in Mus musculus: down-regulated (IDO expression is abrogated by the heme oxygenase inhibitor zinc protoporphrin (5 mg/kg, i.p.). Heme oxygenase-1 downregulation decreases lipopolysaccharide-induced IDO expression in murine dendritic cells. Lipopolysaccharide induces high IDO expression) [Jung 2010]; up-regulated (IDO expression in bone marrow-derived dendritic cells is increased by hemin, a potent inducer of heme oxygenase-1) [Jung 2010]; up-regulated (isozyme IDO 1 (but not isozyme IDO2) is induced specifically in the lungs of mice infected with Francisella novicida or Streptococcus pneumonia) [Peng 2010]; up-regulated (transient stimulation of the innate immune system by an intraperitoneal injection of lipopolysaccharide (100 ng) activates peripheral and central expression of indoleamine 2,3 dioxygenase. Addition of lipopolysaccharide (10 ng/ml) to the medium of organotypic hippocampal slice cultures induces steady-state expression of mRNA transcripts for IDO that peaks at 6 h and translates into increased IDO enzymatic activity within 8 h post-lipopolysaccharide) [Fu 2010]; down-regulated (in mice heterozygous for the alpha-isoform of calcium/calmodulin-dependent protein kinase II, in which dentate gyrus granule cells fail to mature normally, TDO immunoreactivity is substantially downregulated in the dentate gyrus granule cells) [Ohira 2010]; up-regulated (TDO expression gradually increases with the development of granule cells. new neurons begin to express TDO between 2 and 4 weeks after the neurons are generated, when the axons and dendrites of the granule cells develop and synaptogenesis occurs) [Ohira 2010]; up-regulated (treatment of Pax5iGFP/iGFP knockin mice with CpG oligonucleotides (CpG B 1826 with a fully phosphorothioate backbone, 0.1 mg, i.v.) induces IDO expression) [Johnson 2010]; up-regulated (treatment with interferon-gamma (200 units/ml) induces expression of IDO) [Yan 2010]; up-regulated (IDO1 expression is upregulated by cytokines such as IFN-gamma, IDO2 is upregulated in mouse dendritic cell lines as well as mouse mesenchymal stem cells. IDO2 mRNA is also upregulated in the brain of mice infected with Toxoplasma gondii, an infection in which IFN-gamma-driven responses play an important role in controlling parasite growth) [Fatokun 2013]; up-regulated (the expression of TDO mRNA is significantly increased in the cerebellum of Alzheimer's disease mouse brain) [Wu 2013]
Localisation in Mus musculus: dendrite [Fallarino 2002]; intracellular [Molano 2008]
Source tissue in Mus musculus: liver [Badawy 1979, Watanabe 1980, Ball 2007, Ball 2009, Cherayil 2009, Kanai 2009b, Maeta 2014, Gonzalez Esquivel 2017]; Lewis lung carcinoma cell line [Friberg 2002]; CMT93/69 cell [Habara-Ohkubo 1991]; dendritic cell (the expression of the enzyme is selectively induced in specific splenic dendritic cell subsets when mice are exposed to the synthetic immunomodulatory reagent CTLA4-Ig) [Mellor 2003]; epididymis [Ozaki 1986, Takikawa 1986, Thomas 1999, Ball 2007, Dai 2009]; peritoneal macrophage [Fallarino 2002]; spleen (dentritic cells) [Fallarino 2002]; brain [Takikawa 1986, Roy 2005, Jackman 2011]; cecum [Takikawa 1986]; colon [Takikawa 1986, Matteoli 2010]; esophagus [Takikawa 1986]; heart [Takikawa 1986]; intestine [Takikawa 1986]; kidney [Takikawa 1986, Ball 2009, Cherayil 2009, Gonzalez Esquivel 2017]; lung [Takikawa 1986, Thomas 1999, Xu 2008, Peng 2010, Gonzalez Esquivel 2017]; seminal vesicle [Takikawa 1986]; spleen [Takikawa 1986, Dai 2009, Gonzalez Esquivel 2017]; stomach [Takikawa 1986, Gonzalez Esquivel 2017]; submandibular gland [Takikawa 1986]; testis [Takikawa 1986, Cherayil 2009]; thymus [Takikawa 1986]; trachea [Takikawa 1986]; urinary bladder [Takikawa 1986]; hippocampus (neurons, level of activity is lower than in monocytic cells in lymph nodes) [Roy 2005]; hippocampus (the enzyme is upregulated by interferon-gamma in neurons of the hippocampus) [Roy 2005]; macrophage [Roy 2005, Gonzalez Esquivel 2017]; microglia [Roy 2005, Gonzalez Esquivel 2017]; entorhinal cortex [Roy 2005]; neuron (the enzyme is upregulated by interferon-gamma in neurons of the hippocampus. The enzyme could contribute to the vulnerability of neurons to inflammatory conditions) [Roy 2005]; small intestine [Thomas 1999, Gonzalez Esquivel 2017]; corneal epithelium (consistently expresses the enzyme at low levels. Exposure to UV-light leads to a dose-responding upregulation. Overexpression of indoleamine-pyrrole 2,3-dioxygenase could reduce apoptosis significantly following UV-B irradiation) [Serbecic 2006]; dendritic cell [Serbecic 2006, Xu 2008, Jung 2010, Johnson 2010]; kidney (tubular epithelial cell. Expression of indoleamine 2,3-dioxygenase may be deleterious during renal inflammation, because it enhances TEC self-injury through Fas/FasL interactions. Attenuation of indoleamine 2,3-dioxygenase may represent a novel strategy to promote kidney function following ischemia and renal allograft rejection) [Mohib 2007]; CMT-93 cell [Okamoto 2007]
Source tissue in Mus musculus: rectal cancer cell line [Okamoto 2007]; dendritic cell (derived from bone marrow) [Jung 2007]; kidney (tubular cells in the kidney) [Ball 2007]; spermatozoon [Ball 2007]; kidney (predominantly expressed) [Ball 2009]; gastrointestinal tract [Cherayil 2009]; duodenum [Dai 2009, Matteoli 2010]; ileum [Dai 2009]; jejunum [Dai 2009]; analysis of various tissues [Dai 2009]; brain stem [Kanai 2009b]; cerebellum [Kanai 2009b]; corpus striatum [Kanai 2009b]; hippocampus [Kanai 2009b, Fu 2010, Ohira 2010, Wu 2013]; bone marrow-derived dendritic cell [Jung 2010]; culture condition:CD103+ cell [Matteoli 2010]; ileum (IDO is highly expressed throughout the intestine with a marked presence in the jejunum and ileum both at the RNA and protein level) [Matteoli 2010]; intestine (IDO is highly expressed throughout the intestine with a marked presence in the jejunum and ileum both at the RNA and protein level) [Matteoli 2010]; jejunum (IDO is highly expressed throughout the intestine with a marked presence in the jejunum and ileum both at the RNA and protein level) [Matteoli 2010]; IDO is not detected in CD103- gut dendritic cells and in spleen [Matteoli 2010]; dentate gyrus [Ohira 2010]; granule cell (mature granule cells of the adult mouse dentate gyrus) [Ohira 2010]; culture condition:CD19+ cell (IDO-competent cells exhibit attributes of B cells as well as dendritic cells) [Johnson 2010]; splenocyte (IDO-competent cells are present in spleens of B-cell-deficient mice) [Johnson 2010]; culture condition:CD31+ cell [Kaellberg 2010]; culture condition:CD31- cell [Kaellberg 2010]; lymph node [Kaellberg 2010]; prostate [Kaellberg 2010]; serum [Kaellberg 2010]; Kupffer cell [Yan 2010]; lymphocyte [Yan 2010]; brain (IDO2) [Fatokun 2013]; epididymis (IDO1 is constitutively expressed in the epididymis) [Fatokun 2013]; kidney (IDO2) [Fatokun 2013]; liver (IDO2) [Fatokun 2013]; IDO1 expression is found in most tissues and is regulated by immunological signals, including interferon-gamma, lipopolysaccharide and tumor necrosis factor. Expression of IDO2 protein in the liver and kidney in these IDO1-/- mice is unaffected, although the IDO2 transcript is downregulated. It is possible that the deletion of the IDO1 gene affects the expression of the IDO2 protein in other cell types, and 1DMT's effects might be mediated through either or both IDO isoforms [Fatokun 2013]; arteriole [Jackman 2011]; artery [Jackman 2011]; brain (enzyme activity in triple transgenic Alzheimer's disease mice. Expression of TDO mRNA is significantly increased in the cerebellum of Alzheimer's disease mouse brain) [Wu 2013]
Source tissue in Mus musculus: brain cortex [Wu 2013]; quantitative real-time RT PCR enzyme expression analysis in brain sectiions [Wu 2013]; astrocyte [Gonzalez Esquivel 2017]; brain (expression on brain occurs in different cells as macrophages, microglia, neurons and astrocytes) [Gonzalez Esquivel 2017]; large intestine [Gonzalez Esquivel 2017]; neuron [Gonzalez Esquivel 2017]; placenta [Gonzalez Esquivel 2017]
Subunits in Mus musculus: tetramer [Boeckmann 2003, Rafice 2009]; x * 45639, calculation from nucleotide sequence [Habara-Ohkubo 1991]; x * 45000-50000, SDS-PAGE [Austin 2009]; monomer [Macchiarulo 2009]; homotetramer (native-PAGE) [Kanai 2009b]; monomer (1 * 45000, isozymes IDO1 and IDO2, SDS-PAGE) [Austin 2010]; monomer (x * 45000, about, IDO2, SDS-PAGE) [Fatokun 2013]
Molecular weight in Mus musculus: 45639 Da (x * 45639, calculation from nucleotide sequence) [Habara-Ohkubo 1991]; 150000 Da (alpha2beta2 subunit) [Watanabe 1980]; 45000 Da (isozymes IDO1 and IDO2, SDS-PAGE) [Austin 2010]; 45200 Da (isozyme IDO2, calculated from amino acid sequence) [Austin 2010]; 45300 Da (isozyme IDO1, calculated from amino acid sequence) [Austin 2010]; 45000 Da (SDS-PAGE) [Ohira 2010]; 45000 Da (x * 45000, about, IDO2, SDS-PAGE) [Fatokun 2013]
pH optimum in Mus musculus: 7-8 [Ozaki 1986]; 7.3 (25°C) [Watanabe 1980]; 6 [Austin 2009]; 6-6.5 (isozyme IDO1) [Austin 2010]; 7.4-7.5 (isozyme IDO2) [Austin 2010]; 6-6.5 (IDO1) [Fatokun 2013]; 7.4-7.5 (IDO2) [Fatokun 2013]; 6.5 (assay at) [Yuasa 2015]; 7.5 (assay at) [Yuasa 2015]
pH range in Mus musculus: 5-7 (pH 5.0: about 50% of maximal activity, pH 7.0: about 65% of maximal activity) [Austin 2009]
Temperature optimum in Mus musculus: 37 °C (assay at) [Yuasa 2015]
Thermal stability in Mus musculus: 48-60 °C (the melting temperature of the denaturation process for recombinant isozyme IDO1 is 60°C, with a possible second intermediate at 48°C, recombinant isozyme IDO2 denatures in a single step, with a melting temperature at 48°C) [Austin 2010]; 48 °C (complete denaturation of IDO2, partially of IDO1) [Fatokun 2013]; 60 °C (complete denaturation of IDO1) [Fatokun 2013]
Storage in Mus musculus: -75°C [Ozaki 1986]
Cloning in Mus musculus: expression in COS-7 cells [Habara-Ohkubo 1991]; large scale expression in Escherichia coli [Austin 2009]; expressed in HEK-293T cell [Yuasa 2009]; cell-free transcription/translation using a wheat germ system, expression in COS-7 cell [Kanai 2009b]; isozyme IDO2 is expressed in KRX cells, isozyme IDO1 is expressed in Escherichia coli Rosetta cells [Austin 2010]; quantitative real-time RT PCR enzyme expression analysis [Wu 2013]; gene IDO1, DNA and amino acid sequence determination and analysis, sequence and genetic structure comparisons, and phylogenetic analysis, recombinant expression of His6-tagged enzyme in Escherichia coli strain KRX. No complementation of the enzyme-deficient Saccharomyces cerevisiae [Yuasa 2015]; gene Ido2, DNA and amino acid sequence determination and analysis, sequence and genetic structure comparisons, and phylogenetic analysis, recombinant expression of His6-tagged enzyme in Escherichia coli strain KRX. No complementation of the enzyme-deficient Saccharomyces cerevisiae [Yuasa 2015]
Purification in Mus musculus: homogenization, ammonium sulfate precipitation, gel filtration with Sephacryl S200, Bio-gel HT column, stored at -75°C [Ozaki 1986]; ammonium sulfate precipitation, hydroxyapatite column chromatography (two times), gel filtration, DEAE cellulose column chromatography, third hydroxyapatite column chromatography, Sephadex G-200 gel filtration, second DEAE cellulose column chromatography [Watanabe 1980]; homogenization [Takikawa 1986]
Application in Mus musculus: medicine (expression of indoleamine 2,3-dioxygenase may be deleterious during renal inflammation, because it enhances TEC self-injury through Fas/FasL interactions. Attenuation of indoleamine 2,3-dioxygenase may represent a novel strategy to promote kidney function following ischemia and renal allograft rejection) [Mohib 2007]; medicine (target for therapeutic intervention. Inhibition of inappropriate IDO activity in tumours in vivo may attenuate the ability of tumours to evade immune surveillance and promote clearance. Strategies that enhance IDO activity during autoimmune or inflammatory diseases may be beneficial via inhibition of undesirable T cell activities) [King 2007]; medicine (indoleamine 2,3-dioxygenase activity might be of therapeutic utility in allergen immunotherapy. Indoleamine 2,3-dioxygenase-dependent tryptophan metabolites contribute to tolerance induction during allergen immunotherapy in a mouse model) [Taher 2008]; medicine (systemic IDO activity, determined as the kynurenine/tryptophan ratio in serum, correlates with the presence of palpable tumor. IDO mediates immune suppression in the early stages of prostate cancer progression. IDO expression in the tumor tissue is irrelevant for transgenic adenocarcinoma of mouse prostate tumor incidence) [Kaellberg 2010]
Names used in Mus musculus: TDO [Boeckmann 2003, Ohira 2010, Wu 2013]; TDO2 [Boeckmann 2003]; IDO [Habara-Ohkubo 1991, Fallarino 2002, Roy 2005, Thomas 1999, Serbecic 2006, Mohib 2007, Yuasa 2007, Jung 2010, Matteoli 2010, Fu 2010, Johnson 2010, Kaellberg 2010, Yan 2010]; INDO [Habara-Ohkubo 1991]; indoleamine 2,3-dioxygenase [Mellor 2003, Macchiarulo 2009, Yuasa 2009, Cherayil 2009, Dai 2009, Xu 2008]; Indoleamine-pyrrole 2,3-dioxygenase [Serbecic 2006]; mIDO [Austin 2009]; INDOL1 [Ball 2007, Ball 2009, Cherayil 2009]; indoleamine 2,3-dioxygenase-like protein [Ball 2007, Ball 2009, Fatokun 2013]; IDO-2 [Ball 2009]; IDO2 [Ball 2009, Cherayil 2009, Fatokun 2013, Yuasa 2015]; indoleamine 2,3-dioxygenase-2 [Ball 2009, Yuasa 2009, Cherayil 2009, Austin 2010]; proto-IDO [Ball 2009]; proto-indoleamine 2,3-dioxygenase [Ball 2009, Yuasa 2009]; tryptophan 2,3-dioxygenase [Rafice 2009, Kanai 2009a]; tryptophan 2,3-dioxygenase (three splicing variants) [Kanai 2009b]; IDO1 (isozyme) [Austin 2010]; IDO2 (isozyme) [Austin 2010]; indoleamine 2,3-dioxygenase-1 [Austin 2010, Jackman 2011, Serafini 2020]; IDO1 [Peng 2010, Fatokun 2013, Jackman 2011, Yuasa 2015, Serafini 2020]; indoleamine 2,3-dioxygenase 1 [Peng 2010, Fatokun 2013]; indoleamine 2,3 dioxygenase [Fu 2010]; indoleamine 2,3-dioxygenase 2 [Fatokun 2013]; IDO-1 [Gonzalez Esquivel 2017]

Protein in Oryctolagus cuniculus: studied in [Badawy 1979, Sono 1990, Sono 1989a, Yoshida 1987, Sono 1984, Yoshida 1984, Shimizu 1978, Frumento 2002, Ishimura 1980, Hayaishi 1976, Yamamoto 1970, Hayaishi 1996, Watanabe 1980, Sono 1989b, Sono 1989c, Yamamoto 1967, Hirata 1977, Kobayashi 1989, Thomas 1999, Takikawa 2005, Rafice 2009]; indoleamine 2,3-dioxygenase [Uchida 1983]
Natural substrates and products in Oryctolagus cuniculus: D-tryptophan + O2 -> N-formyl-D-kynurenine [Sono 1990, Hayaishi 1996, Sono 1989b, Sono 1989c, Yamamoto 1967]; L-tryptophan + O2 -> N-formyl-L-kynurenine (higher affinity at alkaline pH than at acidic pH) [Sono 1990]; L-tryptophan + O2 -> N-formyl-L-kynurenine [Sono 1989a, Hayaishi 1996, Sono 1989b, Sono 1989c, Yamamoto 1967, Thomas 1999]; L-Trp + O2 -> L-formylkynurenine (influenza virus infection and tumor transplantation induce the enzyme) [Yoshida 1987]; L-Trp + O2 -> L-formylkynurenine (a dramatic and specific induction of the pulmonary enzyme by virus and lipopolysaccharide is mediated by interferon. The enzyme may play an important role in the inflammatory processes, immune responses, and/or the mode of action of interferon) [Yoshida 1984]; L-Trp + O2 -> L-formylkynurenine (tryptophan-derived catabolites are responsible for inhibition of T cell and natural killer cell proliferation induced by indoleamine 2,3-dioxygenase) [Frumento 2002]; L-Trp + O2 -> L-formylkynurenine (regulatory control) [Ishimura 1980]; 5-hydroxy-L-tryptophan + O2 -> N-formyl-5-hydroxy-L-kynurenine [Hayaishi 1996]; serotonin + O2 -> ? [Hayaishi 1996]; tryptamine + O2 -> ? [Hayaishi 1996]
Substrates and products in Oryctolagus cuniculus: L-Trp + O2 -> L-formylkynurenine [Badawy 1979, Uchida 1983, Sono 1990, Sono 1989a, Yoshida 1987, Sono 1984, Shimizu 1978, Frumento 2002, Ishimura 1980, Yamamoto 1970, Takikawa 2005]; D-tryptophan + O2 -> N-formyl-D-kynurenine [Sono 1989a, Hirata 1977]; D-5-hydroxytryptophan + O2 -> ? [Yoshida 1987, Shimizu 1978]; D-Trp + O2 -> N-formyl-D-kynurenine [Yoshida 1987, Shimizu 1978, Yamamoto 1970]; L-5-hydroxytryptophan + O2 -> ? [Yoshida 1987, Shimizu 1978]; tryptamine + O2 -> ? [Yoshida 1987, Shimizu 1978, Takikawa 2005]; L-Trp + O2 -> L-formylkynurenine (superoxide anion is required for the initiation of the reaction and the maintenance of the catalytic cycle during the steady state) [Yoshida 1984]; in the presence of guaiacol or potassium iodide the enzyme degrades H2O2 [Shimizu 1978]; serotonin + O2 -> ? [Shimizu 1978, Takikawa 2005]; D-5-hydroxytryptophan + O2 -> ? (enzyme from lung) [Hayaishi 1976]; D-Trp + O2 -> N-formyl-D-kynurenine (enzyme from brain) [Hayaishi 1976]; L-Trp + O2 -> L-formylkynurenine (enzyme from liver is specific for L-Trp, the enzyme from brain is active with L-Trp and D-Trp, the enzyme from lung is active with L-Trp and D-5-hydroxytryptophan) [Hayaishi 1976]; L-tryptophan + O2 -> N-formyl-L-kynurenine [Watanabe 1980]; 5-hydroxytryptophan + O2- -> N-formyl-5-hydroxykynurenine [Hirata 1977]; L-tryptophan + O2- -> N-formyl-L-kynurenine [Hirata 1977, Kobayashi 1989]; not active with indoleacetic acid and skatole [Hirata 1977]; serotonin + O2- -> ? [Hirata 1977]; tryptamine + O2- -> ? [Hirata 1977]; 3-indoleethanol + O2- -> ? [Kobayashi 1989]; alpha-methyl-DL-tryptophan + O2- -> ? [Kobayashi 1989]; D-tryptophan + O2 -> N-formyl-D-kynurenine (O2- binds first to the ferric enzyme and is followed by rapid binding of L-tryptophan) [Kobayashi 1989]; indole + O2- -> ? [Kobayashi 1989]; D-Trp + O2 -> D-formylkynurenine [Takikawa 2005]; L-tryptophan + O2 -> N-formylkynurenine [Rafice 2009]
Cofactors in Oryctolagus cuniculus: heme (enzyme contains heme) [Badawy 1979]; heme (the ferric form of the enzyme shows magnetic CD spectra ascribable to a mixture of low spin and high spin protohemoprotein at neutral pH) [Uchida 1983]; heme (the environmental structure of the active-site heme pocket is similar but the size is considerably larger than that of myoglobin) [Sono 1990]; heme (0.8 mol of protoheme IX per mol of enzyme) [Yoshida 1987, Yoshida 1984, Shimizu 1978]; heme (studies of the heme coordination structure) [Sono 1984]; heme (the native ferric form of the enzyme binds to the superoxide anion to form the oxygenated enzyme) [Yoshida 1984]; heme (1 mol of heme per mol of monomer) [Ishimura 1980]; heme [Yamamoto 1970, Takikawa 2005, Rafice 2009]; ascorbic acid in combination with methylene blue or toluidine blue [Sono 1989c]; superoxide anion in combination with methylene blue or toluidine blue [Sono 1989c]; methylene blue (stimulates the formation of D-kynurenine) [Yamamoto 1967]; ascorbic acid, can be replaced by xanthine oxidase with hypoxanthine [Yamamoto 1967]; not affected by hydrogen peroxide [Yamamoto 1967]; toluidine blue, can replace methylene blue [Yamamoto 1967]; O2- [Thomas 1999]
Metals and ions in Oryctolagus cuniculus: CN- (enhances the affinity for L-tryptophan for the ferric enzyme in reziprocal manner, positive cooperativity) [Sono 1990]; F- (enhances the affinity for L-tryptophan for the ferric enzyme in reziprocal manner, positive cooperativity) [Sono 1990]; N3- (enhances the affinity for L-tryptophan for the ferric enzyme in reziprocal manner, positive cooperativity) [Sono 1990]; copper (ratio of copper to heme is less than 0.03) [Yoshida 1987]; copper (only trace amounts of copper) [Yoshida 1984]
Activators (+) in Oryctolagus cuniculus: IDO can bind following substances as ligand in effector binding site: alkyl isocyanides, CN-, F-, N3-, imidazoles, pyridines, formate, benzhydroxamate, phosphines [Sono 1990]; methylene blue (acts as electron mediator from donors to the ferric dioxygenase) [Sono 1989a]; the enzyme can be activated through different pathways either by superoxide anion or by an electron donor-methylene blue system where the dye is acting as an electron mediator from the donor to the ferric dioxygenase [Sono 1989a]; O2- [Sono 1989a]; superoxide (the enzyme is inactive unless superoxide anion is present, the native ferric form of the enzyme binds to the superoxide anion to form the oxygenated enzyme) [Yoshida 1984]; ascorbic acid (9.2 mM required for half-maximal activity) [Yamamoto 1970]; methylene blue (no activity without, half-maximal activity at 0.002 mM) [Yamamoto 1970]; diethyldithiocarbamate (inhibits superoxide dismutase) [Hayaishi 1996]; Inosine (0.1 mM, increases activity 5fold) [Hayaishi 1996]; not induced by either tryptophan or glucocorticoid [Hayaishi 1996]; requires molecular oxygen and superoxide anion [Hayaishi 1996]; 3-indoleethanol (1 mM, enhances activity by 87%) [Sono 1989c]; gamma-interferon (induces IDO expression) [Thomas 1999]; hyperoxia (induces IDO expression in the lung) [Thomas 1999]; lipopolysaccharide (induces IDO expression in the lung) [Thomas 1999]; paraquat (induces IDO expression in the lung) [Thomas 1999]

References:
[Badawy 1979] Badawy, A.A. Central role of tryptophan pyrrolase in haem metabolism (1979), Biochem. Soc. Trans., 7, 575-583.
[Uchida 1983] Uchida, K.; Shimizu, T.; Makino, R.; Sakaguchi, K.; Iizuka, T.; Ishimura, Y. Magnetic and natural circular dichroism of L-tryptophan 2,3-dioxygenases and indoleamine 2,3-dioxygenase. I. Spectra of ferric and ferrous high spin forms (1983), J. Biol. Chem., 258, 2519-2525.
[Sono 1990] Sono, M. Spectroscopic and equilibrium studies of ligand and organic substrate binding to indolamine 2,3-dioxygenase (1990), Biochemistry, 29, 1451-1460.
[Sono 1989a] Sono, M. The roles of superoxide anion and methylene blue in the reductive activation of indoleamine 2,3-dioxygenase by ascorbic acid or by xanthine oxidase-hypoxanthine (1989), J. Biol. Chem., 264, 1616-1622.
[Yoshida 1987] Yoshida, R.; Hayaishi, O. Indoleamine 2,3-dioxygenase (1987), Methods Enzymol., 142, 188-195.
[Sono 1984] Sono, M.; Dawson, J.H. Extensive studies of the heme coordination structure of indoleamine 2,3-dioxygenase and of tryptophan binding with magnetic and natural circular dichroism and electron paramagnetic resonance spectroscopy (1984), Biochim. Biophys. Acta, 789, 170-187.
[Yoshida 1984] Yoshida, R.; Hayaishi, O. Overview: superoxygenase (1984), Methods Enzymol., 105, 61-70.
[Shimizu 1978] Shimizu, T.; Nomiyama, S.; Hirata, F.; Hayaishi, O. Indoleamine 2,3-dioxygenase. Purification and some properties (1978), J. Biol. Chem., 253, 4700-4706.
[Friberg 2002] Friberg, M.; Jennings, R.; Alsarraj, M.; Dessureault, S.; Cantor, A.; Extermann, M.; Mellor, A.L.; Munn, D.H.; Antonia, S.J. Indoleamine 2,3-dioxygenase contributes to tumor cell evasion of T cell-mediated rejection (2002), Int. J. Cancer, 101, 151-155.
[Frumento 2002] Frumento, G.; Rotondo, R.; Tonetti, M.; Damonte, G.; Benatti, U.; Ferrara, G.B. Tryptophan-derived catabolites are responsible for inhibition of T and natural killer cell proliferation induced by indoleamine 2,3-dioxygenase (2002), J. Exp. Med., 196, 459-468.
[Ishimura 1980] Ishimura, Y.; Makino, R.; Iizuka, T. Regulatory control and catalytic mechanisms of L-tryptophan 2,3-dioxygenase (pyrrolase) (1980), Adv. Enzyme Regul., 18, 291-302.
[Hayaishi 1976] Hayaishi, O. Properties and function of indoleamine 2,3-dioxygenase (1976), J. Biochem., 79, 13p-21p.
[Yamamoto 1970] Yamamoto, S.; Hayaishi, O. Tryptophan 2,3-dioxygenase (tryptophan pyrrolase) (rabbit intestine) (1970), Methods Enzymol., 17A, 434-438.
[Boeckmann 2003] Boeckmann, B.; Bairoch, A.; Apweiler, R.; Blatter, M.C.; Estreicher, A.; Gasteiger, E.; Martin M.J.; Michoud, K.; O'Donovan, C.; Phan, I.; Pilbout, S.; Schneider, M. The SWISS-PROT protein knowledgebase and its supplement TrEMBL (2003), Nucleic Acids Res., 31, 365-370.
[Habara-Ohkubo 1991] Habara-Ohkubo, A.; Takikawa, O.; Yoshida, R. Cloning and expression of a cDNA encoding mouse indoleamine 2,3-dioxygenase (1991), Gene, 105, 221-227.
[Mellor 2003] Mellor, A.L.; Baban, B.; Chandler, P.; Marshall, B.; Jhaver, K.; Hansen, A.; Koni, P.A.; Iwashima, M.; Munn, D.H. Cutting edge: induced indoleamine 2,3-dioxygenase expression in dendritic cell subsets suppresses T cell clonal expansion (2003), J. Immunol., 171, 1652-1655.
[Hayaishi 1996] Hayaishi, O. Utilization of superoxide anion by indoleamine oxygenase-catalyzed tryptophan and indoleamine oxidation (1996), Adv. Exp. Med. Biol., 398, 285-289.
[Ozaki 1986] Ozaki, Y.; Reinhard, J.F., Jr.; Nichol, C.A. Cofactor activity of dihydroflavin mononucleotide and tetrahydrobiopterin for murine epididymal indoleamine 2,3-dioxygenase (1986), Biochem. Biophys. Res. Commun., 137, 1106-1111.
[Watanabe 1980] Watanabe, Y.; Fujiwara, M.; Yoshida, R.; Hayaishi, O. Stereospecificity of hepatic L-tryptophan 2,3-dioxygenase (1980), Biochem. J., 189, 393-405.
[Sono 1989b] Sono, M.; Cady, S.G. Enzyme kinetic and spectroscopic studies of inhibitor and effector interactions with indoleamine 2,3-dioxygenase. 1. Norharman and 4-phenylimidazole binding to the enzyme as inhibitors and heme ligands (1989), Biochemistry, 28, 5392-5399.
[Sono 1989c] Sono, M. Enzyme kinetic and spectroscopic studies of inhibitor and effector interactions with indoleamine 2,3-dioxygenase. 2. Evidence for the existence of another binding site in the enzyme for indole derivative effectors (1989), Biochemistry, 28, 5400-5407.
[Fallarino 2002] Fallarino, F.; Vacca, C.; Orabona, C.; Belladonna, M.L.; Bianchi, R.; Marshall, B.; Keskin, D.B.; Mellor, A.L.; Fioretti, M.C.; Grohmann, U.; Puccetti, P. Functional expression of indoleamine 2,3-dioxygenase by murine CD8 alpha(+) dendritic cells (2002), Int. Immunol., 14, 65-68.
[Yamamoto 1967] Yamamoto, S.; Hayaishi, O. Tryptophan pyrrolase of rabbit intestine (1967), J. Biol. Chem., 242 (22), 5260-5266.
[Hirata 1977] Hirata, F.; Ohnishi, T.; Hayaishi, O. Indoleamine 2,3-dioxygenase. Characterization and properties of enzyme. O2- complex (1977), J. Biol. Chem., 252, 4637-4642.
[Takikawa 1986] Takikawa, O.; Yoshida, R.; Kido, R.; Hayaishi, O. Tryptophan degraadation in mice initiated by indoleamine 2,3-dioxygenase (1986), J. Biol. Chem., 261, 3648-3653.
[Kobayashi 1989] Kobayashi, K.; Hayashi, K.; Sono, M. Effects of tryptophan and pH on the kinetics of superoxide radical binding to indoleamine 2,3-dioxygenase studied by pulse radiolysis (1989), J. Biol. Chem., 264, 15280-15283.
[Roy 2005] Roy, E.J.; Takikawa, O.; Kranz, D.M.; Brown, A.R.; Thomas, D.L. Neuronal localization of indoleamine 2,3-dioxygenase in mice (2005), Neurosci. Lett., 387, 95-99.
[Thomas 1999] Thomas, S.R.; Stocker, R. Redox reactions related to indoleamine 2,3-dioxygenase and tryptophan metabolism along the kynurenine pathway (1999), Redox Rep., 4, 199-220.
[Takikawa 2005] Takikawa, O. Biochemical and medical aspects of the indoleamine 2,3-dioxygenase-initiated L-tryptophan metabolism (2005), Biochem. Biophys. Res. Commun., 338, 12-19.
[Serbecic 2006] Serbecic, N.; Beutelspacher, S.C. Indoleamine 2,3-dioxygenase protects corneal endothelial cells from UV mediated damage (2006), Exp. Eye Res., 82, 416-426.
[Mohib 2007] Mohib, K.; Guan, Q.; Diao, H.; Du, C.; Jevnikar, A.M. Proapoptotic activity of indoleamine 2,3-dioxygenase expressed in renal tubular epithelial cells (2007), Am. J. Physiol. Renal Physiol., 293, F801-F812.
[Austin 2009] Austin, C.J.; Astelbauer, F.; Kosim-Satyaputra, P.; Ball, H.J.; Willows, R.D.; Jamie, J.F.; Hunt, N.H. Mouse and human indoleamine 2,3-dioxygenase display some distinct biochemical and structural properties (2009), Amino Acids, 36, 99-106.
[Okamoto 2007] Okamoto, T.; Tone, S.; Kanouchi, H.; Miyawaki, C.; Ono, S.; Minatogawa, Y. Transcriptional regulation of indoleamine 2,3-dioxygenase (IDO) by tryptophan and its analogue (2007), Cytotechnology, 54, 107-113.
[Jung 2007] Jung, I.D.; Lee, C.M.; Jeong, Y.I.; Lee, J.S.; Park, W.S.; Han, J.; Park, Y.M. Differential regulation of indoleamine 2,3-dioxygenase by lipopolysaccharide and interferon gamma in murine bone marrow derived dendritic cells (2007), FEBS Lett., 581, 1449-1456.
[Ball 2007] Ball, H.J.; Sanchez-Perez, A.; Weiser, S.; Austin, C.J.; Astelbauer, F.; Miu, J.; McQuillan, J.A.; Stocker, R.; Jermiin, L.S.; Hunt, N.H. Characterization of an indoleamine 2,3-dioxygenase-like protein found in humans and mice (2007), Gene, 396, 203-213.
[Molano 2008] Molano, A.; Illarionov, P.A.; Besra, G.S.; Putterman, C.; Porcelli, S.A. Modulation of invariant natural killer T cell cytokine responses by indoleamine 2,3-dioxygenase (2008), Immunol. Lett., 117, 81-90.
[King 2007] King, N.J.; Thomas, S.R. Molecules in focus: indoleamine 2,3-dioxygenase (2007), Int. J. Biochem. Cell Biol., 39, 2167-2172.
[Ball 2009] Ball, H.J.; Yuasa, H.J.; Austin, C.J.; Weiser, S.; Hunt, N.H. Indoleamine 2,3-dioxygenase-2; a new enzyme in the kynurenine pathway (2009), Int. J. Biochem. Cell Biol., 41, 467-471.
[Taher 2008] Taher, Y.A.; Piavaux, B.J.; Gras, R.; van Esch, B.C.; Hofman, G.A.; Bloksma, N.; Henricks, P.A.; van Oosterhout, A.J. Indoleamine 2,3-dioxygenase-dependent tryptophan metabolites contribute to tolerance induction during allergen immunotherapy in a mouse model (2008), J. Allergy Clin. Immunol., 121, 983-91.e2.
[Yuasa 2007] Yuasa, H.J.; Takubo, M.; Takahashi, A.; Hasegawa, T.; Noma, H.; Suzuki, T. Evolution of vertebrate indoleamine 2,3-dioxygenases (2007), J. Mol. Evol., 65, 705-714.
[Macchiarulo 2009] Macchiarulo, A.; Camaioni, E.; Nuti, R.; Pellicciari, R. Highlights at the gate of tryptophan catabolism: a review on the mechanisms of activation and regulation of indoleamine 2,3-dioxygenase (IDO), a novel target in cancer disease (2009), Amino Acids, 37, 219-229.
[Rafice 2009] Rafice, S.A.; Chauhan, N.; Efimov, I.; Basran, J.; Raven, E.L. Oxidation of L-tryptophan in biology: a comparison between tryptophan 2,3-dioxygenase and indoleamine 2,3-dioxygenase (2009), Biochem. Soc. Trans., 37, 408-412.
[Yuasa 2009] Yuasa, H.J.; Ball, H.J.; Ho, Y.F.; Austin, C.J.; Whittington, C.M.; Belov, K.; Maghzal, G.J.; Jermiin, L.S.; Hunt, N.H. Characterization and evolution of vertebrate indoleamine 2, 3-dioxygenases IDOs from monotremes and marsupials (2009), Comp. Biochem. Physiol. B, 153, 137-144.
[Cherayil 2009] Cherayil, B.J. Indoleamine 2,3-dioxygenase in intestinal immunity and inflammation (2009), Inflamm. Bowel Dis., 15, 1391-1396.
[Dai 2009] Dai, X.; Zhu, B.T. Indoleamine 2,3-Dioxygenase Tissue Distribution and Cellular Localization in Mice: Implications for Its Biological Functions (2009), J. Histochem. Cytochem., 58, 17-28.
[Kanai 2009a] Kanai, M.; Funakoshi, H.; Takahashi, H.; Hayakawa, T.; Mizuno, S.; Matsumoto, K.; Nakamura, T. Tryptophan 2,3-dioxygenase is a key modulator of physiological neurogenesis and anxiety-related behavior in mice (2009), Mol. Brain, 2, 8.
[Kanai 2009b] Kanai, M.; Nakamura, T.; Funakoshi, H. Identification and characterization of novel variants of the tryptophan 2,3-dioxygenase gene: differential regulation in the mouse nervous system during development (2009), Neurosci. Res., 64, 111-117.
[Xu 2008] Xu, H.; Oriss, T.B.; Fei, M.; Henry, A.C.; Melgert, B.N.; Chen, L.; Mellor, A.L.; Munn, D.H.; Irvin, C.G.; Ray, P.; Ray, A. Indoleamine 2,3-dioxygenase in lung dendritic cells promotes Th2 responses and allergic inflammation (2008), Proc. Natl. Acad. Sci. USA, 105, 6690-6695.
[Austin 2010] Austin, C.J.; Mailu, B.M.; Maghzal, G.J.; Sanchez-Perez, A.; Rahlfs, S.; Zocher, K.; Yuasa, H.J.; Arthur, J.W.; Becker, K.; Stocker, R.; Hunt, N.H.; Ball, H.J. Biochemical characteristics and inhibitor selectivity of mouse indoleamine 2,3-dioxygenase-2 (2010), Amino Acids, 39, 565-578.
[Jung 2010] Jung, I.D.; Lee, J.S.; Lee, C.M.; Noh, K.T.; Jeong, Y.I.; Park, W.S.; Chun, S.H.; Jeong, S.K.; Park, J.W.; Son, K.H.; Heo, D.R.; Lee, M.G.; Shin, Y.K.; Kim, H.W.; Yun, C.H.; Park, Y.M. Induction of indoleamine 2,3-dioxygenase expression via heme oxygenase-1-dependant pathway during murine dendritic cell maturation (2010), Biochem. Pharmacol., 80, 491-505.
[Matteoli 2010] Matteoli, G.; Mazzini, E.; Iliev, I.D.; Mileti, E.; Fallarino, F.; Puccetti, P.; Chieppa, M.; Rescigno, M. Gut CD103+ dendritic cells express indoleamine 2,3-dioxygenase which influences T regulatory/T effector cell balance and oral tolerance induction (2010), Gut, 59, 595-604.
[Peng 2010] Peng, K.; Monack, D.M. Indoleamine 2,3-dioxygenase 1 is a lung-specific innate immune defense mechanism that inhibits growth of Francisella tularensis tryptophan auxotrophs (2010), Infect. Immun., 78, 2723-2733.
[Fu 2010] Fu, X.; Zunich, S.M.; OConnor, J.C.; Kavelaars, A.; Dantzer, R.; Kelley, K.W. Central administration of lipopolysaccharide induces depressive-like behavior in vivo and activates brain indoleamine 2,3 dioxygenase in murine organotypic hippocampal slice cultures (2010), J. Neuroinflammation, 7, 43.
[Ohira 2010] Ohira, K.; Hagihara, H.; Toyama, K.; Takao, K.; Kanai, M.; Funakoshi, H.; Nakamura, T.; Miyakawa, T. Expression of tryptophan 2,3-dioxygenase in mature granule cells of the adult mouse dentate gyrus (2010), Mol. Brain, 3, 26.
[Johnson 2010] Johnson, B.A.; Kahler, D.J.; Baban, B.; Chandler, P.R.; Kang, B.; Shimoda, M.; Koni, P.A.; Pihkala, J.; Vilagos, B.; Busslinger, M.; Munn, D.H.; Mellor, A.L. B-lymphoid cells with attributes of dendritic cells regulate T cells via indoleamine 2,3-dioxygenase (2010), Proc. Natl. Acad. Sci. USA, 107, 10644-10648.
[Kaellberg 2010] Kaellberg, E.; Wikstroem, P.; Bergh, A.; Ivars, F.; Leanderson, T. Indoleamine 2,3-dioxygenase (IDO) activity influence tumor growth in the TRAMP prostate cancer model (2010), Prostate, 70, 1461-1470.
[Yan 2010] Yan, M.L.; Wang, Y.D.; Tian, Y.F.; Lai, Z.D.; Yan, L.N. Inhibition of allogeneic T-cell response by Kupffer cells expressing indoleamine 2,3-dioxygenase (2010), World J. Gastroenterol., 16, 636-640.
[Fatokun 2013] Fatokun, A.A.; Hunt, N.H.; Ball, H.J. Indoleamine 2,3-dioxygenase 2 (IDO2) and the kynurenine pathway: characteristics and potential roles in health and disease (2013), Amino Acids, 45, 1319-1329.
[Jackman 2011] Jackman, K.A.; Brait, V.H.; Wang, Y.; Maghzal, G.J.; Ball, H.J.; McKenzie, G.; De Silva, T.M.; Stocker, R.; Sobey, C.G. Vascular expression, activity and function of indoleamine 2,3-dioxygenase-1 following cerebral ischaemia-reperfusion in mice (2011), Naunyn Schmiedebergs Arch. Pharmacol., 383, 471-481.
[Wu 2013] Wu, W.; Nicolazzo, J.A.; Wen, L.; Chung, R.; Stankovic, R.; Bao, S.S.; Lim, C.K.; Brew, B.J.; Cullen, K.M.; Guillemin, G.J. Expression of tryptophan 2,3-dioxygenase and production of kynurenine pathway metabolites in triple transgenic mice and human Alzheimers disease brain (2013), PLoS ONE, 8, e59749.
[Maeta 2014] Maeta, A.; Sano, M.; Fukuwatari, T.; Funakoshi, H.; Nakamura, T.; Shibata, K. Contributions of tryptophan 2,3-dioxygenase and indoleamine 2,3-dioxygenase to the conversion of D-tryptophan to nicotinamide analyzed by using tryptophan 2,3-dioxygenase-knockout mice (2014), Biosci. Biotechnol. Biochem., 78, 878-881 .
[Yuasa 2015] Yuasa, H.J.; Ball, H.J. Efficient tryptophan-catabolizing activity is consistently conserved through evolution of TDO enzymes, but not IDO enzymes (2015), J. Exp. Zool. B, 324, 128-140 .
[Gonzalez Esquivel 2017] Gonzalez Esquivel, D.; Ramirez-Ortega, D.; Pineda, B.; Castro, N.; Rios, C.; Perez de la Cruz, V. Kynurenine pathway metabolites and enzymes involved in redox reactions (2017), Neuropharmacology, 112, 331-345 .
[Serafini 2020] Serafini, M.; Torre, E.; Aprile, S.; Grosso, E.D.; Gesu, A.; Griglio, A.; Colombo, G.; Travelli, C.; Paiella, S.; Adamo, A.; Orecchini, E.; Coletti, A.; Pallotta, M.T.; Ugel, S.; Massarotti, A.; Pirali, T.; Fallarini, S. Discovery of highly potent benzimidazole derivatives as indoleamine 2,3-dioxygenase-1 (IDO1) inhibitors from structure-based virtual screening to in vivo pharmacodynamic activity (2020), J. Med. Chem., 63, 3047-3065 .